Sulfates
Rattus norvegicus, Comparative Toxicogenomics Database, MeSH D013431

Interactions in context:
- Arsenic inhibits the reaction [SLC13A4 protein affects the transport of Sulfates] (PMID 16129486)
- Chromium inhibits the reaction [SLC13A4 protein affects the transport of Sulfates] (PMID 16129486)
- Molybdenum inhibits the reaction [SLC13A4 protein affects the transport of Sulfates] (PMID 16129486)
- Phosphorus inhibits the reaction [SLC13A4 protein affects the transport of Sulfates] (PMID 16129486)
- Selenium inhibits the reaction [SLC13A4 protein affects the transport of Sulfates] (PMID 16129486)
- SLC13A4 protein affects the transport of [Sulfates co-treated with Sodium] (PMID 16129486)

Effects on cell and tissue processes:
- Sulfates results in decreased high-affinity phosphate transmembrane transporter activity, in Aorta, Muscle, Smooth, Vascular, Cells, Cultured (PMID 31886722)
- [Sulfates results in decreased high-affinity phosphate transmembrane transporter activity] which results in decreased uptake of Phosphates, in Aorta, Muscle, Smooth, Vascular, Cells, Cultured (PMID 31886722)
